chondroitin 4-sulfotransferase 11
KEGG ortholog K01017
Symbol: CHST11
EC: 2.8.2.5

Reactions catalysed:
  3'-Phosphoadenylyl sulfate + Chondroitin <=> Adenosine 3',5'-bisphosphate + Chondroitin 4-sulfate (R02180)

Pathways:
  Glycosaminoglycan biosynthesis - chondroitin sulfate / dermatan sulfate (map00532)

Diseases:
  Osteochondrodysplasia, brachydactyly, and overlapping malformed digits (H02801)

Functional classification:
  KEGG Orthology (KO) > Brite Hierarchies > Protein families: metabolism > Glycosyltransferases
  Enzymes > 2. Transferases > 2.8  Transferring sulfur-containing groups > 2.8.2  Sulfotransferases > 2.8.2.5  chondroitin 4-sulfotransferase
  Glycosyltransferases > Unclassified > Sulfotransferases

Genes in model organisms:
  Homo sapiens (human): CHST11
  Mus musculus (house mouse): Chst11
  Drosophila melanogaster (fruit fly): CG31743
  Rattus norvegicus (rat): Chst11
  Danio rerio (zebrafish): chst11, chst13

Cross-references:
  GO: 0047756

References:
  Okuda T et al. Molecular cloning, expression, and chromosomal mapping of human chondroitin 4-sulfotransferase, whose expression pattern in human tissues is different from that of chondroitin 6-sulfotransferase. J Biochem 128:763-70 (2000) doi:10.1093/oxfordjournals.jbchem.a022813
